p-aminophenylarsine oxide
Cricetulus griseus, Comparative Toxicogenomics Database, MeSH C530734

P-aminophenylarsine oxide binds to protein:
- ALDOA, CALR, CFL1, EIF3I, GSTP1, HNRNPA3, HSPB1, LGALS1, MRPL12, NPM1, PRDX1, PSME1, RCN3, TPI1, TUFM (PMID 22422341)
